Gas-mediated reinforcement of cancer therapies: emerging strategies and future perspectives
Gas-mediated reinforcement of cancer therapies: emerging strategies and future perspectives. Fang Yuan, et al. Chem Sci. 2025 Sep 29;16(43). PMC12516763, F9

(a) Schematic of IR&ZnPc@LNP-NO, and its response to sequential low-power and high-power US irradiation: size reduction, controlled IR and NO release, and ROS generation. (b) Illustration of the mechanism of IR&ZnPc@LNP-NO synergized with αPD-L1 for SDT-chemo-immunotherapy of deep-seated pancreatic cancer. Reproduced from ref. 122 with permission from Wiley-VCH, copyright 2025. (c) Schematic illustrating the preparation routes for the gas nanoadjuvant. (d) Schematic of the gas nanoadjuvant-based cGAS–STING pathway-dependent antitumor immune responses. Reproduced from ref. 77 with permission from Springer Nature, copyright 2023
